Thermodynamics of the reactions of histidine t-RNA ligase (EC 6.1.1.21), NIST TECRDB

ATP(aq) + L-histidine(aq) + tRNA-His(aq) = AMP(aq) + pyrophosphate(aq) + L-histidyl-tRNA-His(aq)
  06AIR2 Method: radioactivity.
  - K' 1.35, T 303.15 K, pH 7.4, pMg 2.46, rating A
  - K' 2, T 303.15 K, pH 7.4, pMg 2.02, rating A
  - K' 1.65, T 303.15 K, pH 7.4, pMg 2.26, rating A
  - K' 1.24, T 303.15 K, pH 7.4, pMg 2.82, rating A
  - K' 2.36, T 303.15 K, pH 7.4, pMg 1.76, rating A
  - K' 1.43, T 303.15 K, pH 7.4, pMg 2.46, rating A
  - K' 1.23, T 303.15 K, pH 7.4, pMg 3.3, rating A
  - K' 1.82, T 303.15 K, pH 7.4, pMg 2.12, rating A
  - K' 1.03, T 303.15 K, pH 7.4, pMg 2.82, rating A
  - K' 0.93, T 303.15 K, pH 7.4, pMg 3.3, rating A
  - K' 1.96, T 303.15 K, pH 7.4, pMg 2.02, rating A
  - K' 1.84, T 303.15 K, pH 7.4, pMg 2.12, rating A
  - K' 2.75, T 303.15 K, pH 7.4, pMg 1.76, rating A
  - K' 1.13, T 303.15 K, pH 7.4, pMg 2.6, rating A
  - K' 2.39, T 303.15 K, pH 7.4, pMg 1.87, rating A
  - K' 1.33, T 303.15 K, pH 7.4, pMg 2.6, rating A
  - K' 2.16, T 303.15 K, pH 7.4, pMg 1.87, rating A